Pathway: lipoprotein biosynthesis (diacylglyceryl transfer)
Organism: Vibrio vulnificus (strain YJ016)

Class: Protein modification

Member: Phosphatidylglycerol--prolipoprotein diacylglyceryl transferase, gene lgt (VV0678), UniProt Q7MNN7, EC 2.5.1.145
  L-cysteinyl-[prolipoprotein] + a 1,2-diacyl-sn-glycero-3-phospho-(1'-sn-glycerol) = an S-1,2-diacyl-sn-glyceryl-L-cysteinyl-[prolipoprotein] + sn-glycerol 1-phosphate + H(+) [RHEA:56712]
  Location: Cell inner membrane; Multi-pass membrane protein
  Function: Catalyzes the transfer of the diacylglyceryl group from phosphatidylglycerol to the sulfhydryl group of the N-terminal cysteine of a prolipoprotein, the first step in the formation of mature lipoproteins.
  Evidence for the pathway: by sequence model
